A compound

Properties:
* Formula: H2O(C6H10O5)n

Reactions:
* this compound + (n-2) H2O <=> (n-2) D-Glucose + Cellobiose (R02887, EC 3.2.1.21, 3.2.1.74)
* Cellulose + H2O <=> Cellulose + this compound (R11307, EC 3.2.1.4)
* this compound <=> Cellobiose (R11308, EC 3.2.1.4, 3.2.1.91)

Pathways:
* Starch and sucrose metabolism (map00500)
* Metabolic pathways (map01100)

The compound described above: Cellodextrin
KEGG compound C01898
Also called: Cellooligosaccharide

Comment:
* Generic compound in reaction hierarchy
* Cellotriose (n=3)
* Cellotetraose (n=4)
* Cellopentaose (n=5)
* Cellohexaose (n=6)
* Celloheptaose (n=7)

Cross-references:
* CAS: 9061-30-7
* PubChem: 5010
* ChEBI: 3523
